Category: Leukocyte
Organism: Homo sapiens
Source: UniProt tissue, tissue

Members (35):
ABCB10, ADAMTSL4, AGPAT1, BTNL2, BTNL3, CBR3, CDIPT, CREB3L4, CSRNP1, DOK1, DYNLRB2, ETNK1, GALNT14, GALNT15, GALNT6, GALNT8, GALNT9, GPRC5D, LRP3, NEK7, NKD1, PACRG, PIH1D1, RAB2B, RUNDC3B, S100P, SLC16A7, SLC39A8, SLCO1B1, SON, SULT1A3, TFAP2D, TRIB3, ZDHHC3, ZNF263